Complex: CST complex
Organism: Mus musculus
Complex Portal accession: CPX-2130
Also called: Stn1-Ten1 complex

Binds to ssDNA without sequence specificity. May play a role in telomere metabolism, protecting telomeres from DNA degradation.

Properties: heterotrimer

Gene Ontology: CST complex (GO:1990879); telomere maintenance via telomere lengthening (GO:0010833); single-stranded telomeric DNA binding (GO:0043047)

Components:
- Ctc1 (CST complex subunit CTC1, UniProt Q5SUQ9)
- Stn1 (CST complex subunit STN1, UniProt Q8K2X3)
- Ten1 (CST complex subunit TEN1, UniProt Q9D7K2)

Evidence: physical interaction evidence used in manual assertion (ECO:0000353); intact:EBI-8793120